Pathway figure: Microbial Biosynthesis of L-Malic Acid and Related Metabolic Engineering Strategies: Advances and Prospects
Paper: Microbial Biosynthesis of L-Malic Acid and Related Metabolic Engineering Strategies: Advances and Prospects. Zhen Wei, et al. Front Bioeng Biotechnol. 2021;9:765685. PMC8511312, F1

Caption: Biosynthetic pathways of L-malic acid in eukaryotes (A) and prokaryotes (B). The dotted line indicates an exogenous pathway that does not exist in the natural strain. Enzyme-coding genes that were manipulated through genetic engineering are depicted in blue. Abbreviation: Panel (A): acn, aconitase; cs, citrate synthase; c4t318, malate transporter from Aspergillus oryzae; frd, fumarate reductase; fum, fumarase; hxk, hexokinase; icd, isocitrate dehydrogenase; icl, isocitrate lyase; maeAB, malic enzyme; mdh, malate dehydrogenase; ms, malate synthetase; mstA/C, monosaccharide transporter; oahA, oxaloacetate acetylhydrolase; pfk, phosphofructokinase; pki, pyruvate kinase; pyc, pyruvate carboxylase; Spmae1, malate transporter from Schizosaccharomyces pombe. Panel (B): aceA, isocitrate lyase; aceB, malate synthase; ackA, acetate kinase; adhE, alcohol dehydrogenase; citT, citrate transporter; dcuA, dicarboxylate uptake transporter; frdABCD, fumarate reductase; fumB/fumAC, fumarase; gltA, citrate synthase; ldhA, D-lactate dehydrogenase; mgsA, methylglyoxal synthase; pck, phosphoenolpyruvate carboxykinase; pflb, pyruvate formate-lyase; poxB, pyruvate oxidase; ppc, phosphoenolpyruvate carboxylase; pta, phosphate acetyltransferase; pyk, pyruvate kinase; sfc, succinate/fumarate transporter; ttdT, tartrate transporter.
